LHX3 (LIM homeobox 3)
Signalling relations curated in SPIKE. Organism: Homo sapiens.

Upstream: POU4F3 activates (+) LHX3 by transcription regulation [Hertzano 2007, PMID 17331196]
Downstream: LHX3 regulates (effect not stated) GNRHR by transcription regulation [Granger 2006, PMID 16613990]
Downstream: LHX3 regulates (effect not stated) FSHB by transcription regulation [West 2004, PMID 15271874]
Downstream: LHX3 regulates (effect not stated) TSHB by transcription regulation [Sloop 1999, PMID 10598593]
Downstream: LHX3 regulates (effect not stated) PRL by transcription regulation [Sloop 2001, PMID 11255008] [Sloop 2001, PMID 11470784] [Girardin 1998, PMID 9714537]
Interacts with: CITED2 [PMID 10593900]; RLIM [PMID 10431247]; LHX1 [PMID 9452425]; FXR2 (IP) [PMID 16713569]; ISL1 [PMID 9452425]; ISL2 [PMID 9452425]; LMX1A [PMID 9452425]; FHL2 (IP) [PMID 16713569]; IFT172 [PMID 10788441]; QKI (IP) [PMID 16713569]; POU4F3 (IP) [PMID 17331196]